Class: ligand-gated ion channel

Ligands:
1. Endogenous: H+ (activator, non-selective; pEC50 4.1-5.0; human)
2. Approved drug: amiloride (channel blocker, non-selective; pIC50 4.6; human; PMID 8631835)
3. Approved drug: nafamostat (channel blocker, non-selective; pIC50 4.2; human; PMID 17826743)
4. A-317567 (channel blocker, non-selective; pIC50 4.5; human; PMID 16061325)
5. Cd2+ (channel blocker, non-selective; pIC50 3.0; human; Partial inhibition; PMID 17443775)
6. diminazene (channel blocker; pIC50 6.1; human; PMID 29134638)

Target: ASIC2
Family: Acid-sensing (proton-gated) ion channels (ASICs)
Genes: human ASIC2; mouse Asic2; rat Asic2